Regulon: GlnR regulon
Species: Oceanobacillus iheyensis HTE831
Database: RegPrecise 3
Biological process: Nitrogen assimilation
Effector: Feedback-inhibited GlnA, glutamine synthetase
Regulator family: MerR
Regulator locus tag: OB1650
Regulog: GlnR - Bacillales
Regulator type: Transcription factor
Regulation mode: repressor
Size: 2 genes in 1 operons
Method: comparative genomics reconstruction; positions are relative to the first gene's start codon

Regulated operons:
- glnR-glnA. Site: ATGTTAGAAATACTAACAT at -81 (score 5.5). Genes: glnR (OB1650): Transcriptional regulator of nitrogen excess response, MerR family; glnA (OB1651): Glutamine synthetase type I (EC 6.3.1.2).
